Organism: Homo sapiens
Assembly: Heterodimer

Components:
PIK3R1 (Phosphatidylinositol 3-kinase regulatory subunit alpha, UniProt P27986), 1 copy
PIK3CB (Phosphatidylinositol 4,5-bisphosphate 3-kinase catalytic subunit beta isoform, UniProt P42338), 1 copy

EC: 2.7.1.153
Rhea reactions: RHEA:21292
ChEMBL targets: CHEMBL3038510
hu.MAP: huMAP3_05061.1
Evidence: physical interaction evidence used in manual assertion (ECO:0000353); intact:EBI-15870624
References: PMID 26140278, PMID 20379207, PMID 24587488

Complex: Phosphatidylinositol 3-kinase complex class IA, p110beta/p85alpha
Complex Portal accession: CPX-5975

Uses 1-phosphatidyl-1D-myo-inositol 4,5-bisphosphate/PI(4,5)P2 (CHEBI:18348) as a substrate to generate the product 1-phosphatidyl-1D-myo-inositol 3,4,5-trisphosphate/PI(3,4,5)P3 (CHEBI:16618) which initiates major signaling pathways downstream. Performs a central role in cellular signaling, mediating responses to growth factors and extracellular stimuli. This variant is found to be ubiquitously expressed in human cells.

Properties: PI3Ks are divided into 3 classes based on sequence homology between catalytic subunits and substrate specificity. The class I PI3Ks are further subdivided into two subclasses based on their regulatory subunits, with class IA consisting of three catalytic subunits (p110alpha (PIK3CA), beta(PIK3CB), and delta(PIK3CD)) which associate as obligate heterodimers with one of five different regulatory subunits (p85alpha (PIK3R1), p55alpha(PIK3R1), p50alpha(PIK3R1), p85beta(PIK3R2), and p55gamma(PIK3R3)) collectively referred to as p85, while the class IB consists of a single catalytic subunit, p110gamma (PIK3CG), that can associate with either of two regulatory subunits, p87 (PIK3R6) and p101(PIK3R5). The regulatory subunit maintains the catalytic subunit in an inactive state. Once RTKs are activated, the regulatory subunit binds phosphorylated sites on these receptors via its SH2 domain, leading to activation of the catalytic subunit.

Gene Ontology: phosphatidylinositol 3-kinase complex, class IA (GO:0005943); 1-phosphatidylinositol-4-phosphate 3-kinase activity (GO:0035005)